Relations of Homo sapiens BTBD2 in Comparative Toxicogenomics Database, through Pathway Commons
This database curates links between chemicals and genes. Its gene-to-gene pairs are inferred by rule, often only because both genes are linked to the same chemical, so the cited papers may not show a direct effect.

BTBD2 is affected by Arsenic Trioxide [PMID 15725085]; CGP 52608 [PMID 28238834]; Delta(9)-tetrahydrocannabinol [PMID 29691375]; N(alpha)-methyl-L-tryptophan [PMID 31054353]; Zinc deficiency [PMID 16979875]; aristolochic acid A [PMID 33212167]; benzo[a]pyrene [PMID 27901495]; bisphenol A [PMID 21786754, 25181051, 25912373, 30903817, 31601247]; carcinogenic agent [PMID 22269147]; cyclosporin A [PMID 27989131]; nickel sulfate [PMID 22714537]; paracetamol [PMID 26690555]; quercetin [PMID 21632981]; tert-butyl hydroperoxide [PMID 15336504]; valproic acid [PMID 29154799].
BTBD2 is in a complex with RORA.